OR4F17: pathway-derived functional interactions
Reactome functional interaction network. Organism: Homo sapiens.

OR4F17 is functionally linked, without direction, to [same complex, shared input] GNAL, GNB1, GNG13.